Pathway: protoheme biosynthesis
Organism: Acinetobacter baumannii (strain AYE)

Class: Porphyrin-containing compound metabolism

Sub-pathway: protoheme from protoporphyrin-IX
Step 1 of 1: Ferrochelatase, gene hemH (ABAYE3393), UniProt B0VEC9, EC 4.98.1.1
  heme b + 2 H(+) = protoporphyrin IX + Fe(2+) [RHEA:22584]
  Location: Cytoplasm
  Function: Catalyzes the ferrous insertion into protoporphyrin IX.
  Evidence for the pathway: by sequence model
